Gria2: innate immunity interactions
Curated in InnateDB. Organism: Mus musculus.

Nfe2l2 interacts with Gria2 (physical association; Gria2 dna). electrophoretic mobility supershift assay, neuroblast, neuroblastoma cell line, PMID 25245478; chromatin immunoprecipitation assay, neuroblast, neuroblastoma cell line, PMID 25245478
Pin1 interacts with Gria2 (physical association). anti bait coimmunoprecipitation, hippocampus, PMID 28239767
SQSTM1 interacts with Gria2 (physical association). anti tag coimmunoprecipitation, epithelial cell, embryonic kidney cell line, PMID 19004011
Sqstm1 interacts with Gria2 (physical association). coimmunoprecipitation, brain, PMID 19004011; affinity chromatography technology, PMID 19004011